A biosynthetic gene cluster
Organism: Streptomyces cyanogenus (NCBI taxon 80860)
Biosynthetic class: PKS
Locus: MW175861.1, positions 67-87572. Evidence linking the locus to the compound: Knock-out studies
Annotation: completeness unknown, quality questionable.

Genes, in cluster order
- lcm1 (QSE03599.1): Lcm1
- lcm2 (QSE03600.1): Lcm2. predicted role: biosynthetic, additional; domains RmlD_sub_bind; EC 4.2.1.47
- lcm3 (QSE03586.1): Lcm3. predicted role: biosynthetic, additional; domain order Thioesterase; EC 1.1.-.-
- lcmB (QSE03601.1): LcmB. predicted role: biosynthetic; domain order PKS_Docking_Nterm - PKS_KS(Modular-KS) - PKS_AT - PKS_KR - PKS_PP - PKS_KS(Modular-KS) - PKS_AT - PKS_DH - PKS_KR - PKS_PP - PKS_KS(Modular-KS) - PKS_AT - PKS_DH - PKS_KR - PKS_PP - PKS_KS(Modular-KS) - PKS_AT - PKS_DH - PKS_KR - PKS_PP - PKS_Docking_Cterm
- lcmA (QSE03602.1): LcmA. predicted role: biosynthetic; domain order PKS_KS(Modular-KS) - PKS_AT - ACP - PKS_KS(Modular-KS) - PKS_AT - PKS_DH - PKS_ER - PKS_KR - ACP - PKS_Docking_Cterm
- lcm4 (QSE03587.1): Lcm4. predicted role: biosynthetic, additional; EC 4.3.3.5
- lcm5 (QSE03588.1): Lcm5. predicted role: biosynthetic, additional; domains DegT_DnrJ_EryC1, Aminotran_1_2, Aminotran_5; EC 2.6.1.87
- lcm6 (QSE03589.1): Lcm6. predicted role: biosynthetic, additional; domains p450; EC 1.14.-.-
- lcm7 (QSE03590.1): Lcm7. predicted role: other
- lcmE (QSE03603.1): LcmE. predicted role: biosynthetic; domain order PKS_Docking_Nterm - PKS_KS(Modular-KS) - PKS_AT - PKS_DH - PKS_KR - PKS_PP - Thioesterase
- lcmD (QSE03604.1): LcmD. predicted role: biosynthetic; domain order PKS_KS(Modular-KS) - PKS_AT - PKS_DH - PKS_KR - ACP - PKS_Docking_Cterm
- lcmC (QSE03591.1): LcmC. predicted role: biosynthetic; domain order PKS_Docking_Nterm - PKS_KS(Modular-KS) - PKS_AT - PKS_DH - PKS_KR - ACP - PKS_KS(Modular-KS) - PKS_AT - PKS_KR - ACP - PKS_KS(Modular-KS) - PKS_AT - PKS_KR - ACP - PKS_KS(Modular-KS) - PKS_AT - PKS_KR - ACP - PKS_KS(Modular-KS) - PKS_AT - ACP - PKS_KS(Modular-KS) - PKS_AT - PKS_KR - PKS_PP - PKS_Docking_Cterm
- lcm8 (QSE03592.1): Lcm8. predicted role: transport; EC 3.6.3.-
- lcm9 (QSE03593.1): Lcm9. predicted role: transport
- lcm10 (QSE03594.1): Lcm10. predicted role: biosynthetic, additional; domains p450; EC 1.14.19.8
- lcmRI (QSE03595.1): LcmRI
- lcmRII (QSE03596.1): LcmRII
- lcm11 (QSE03597.1): Lcm11. EC 1.1.3.6
- lcmRIII (QSE03598.1): LcmRIII. predicted role: regulatory

References: PMID 33568768

This cluster makes lucensomycin (MIBiG BGC0002333).

Compounds
- lucensomycin: SMILES CCCCC1CC=CC=CC=CC=CC(OC2OC(C)C(O)C(N)C2O)CC2OC(O)(CC(O)CC3OC3C=CC(=O)O1)CC(O)C2C(=O)O; database ids pubchem:5382508, npatlas:NPA032743